Pathway: urea degradation
Organism: Klebsiella pneumoniae subsp. pneumoniae (strain ATCC 700721 / MGH 78578)

Class: Nitrogen metabolism

Sub-pathway: CO(2) and NH(3) from urea (urease route)
Step 1 of 1: Urease subunit gamma, gene ureA (KPN78578_34000), UniProt A6TE40, EC 3.5.1.5
  urea + 2 H2O + H(+) = hydrogencarbonate + 2 NH4(+) [RHEA:20557]
  Location: Cytoplasm
  Evidence for the pathway: by sequence model
Step 1 of 1: Urease subunit beta, gene ureB (KPN78578_34010), UniProt A6TE41, EC 3.5.1.5
  urea + 2 H2O + H(+) = hydrogencarbonate + 2 NH4(+) [RHEA:20557]
  Location: Cytoplasm
  Evidence for the pathway: by sequence model
Step 1 of 1: Urease subunit alpha, gene ureC (KPN78578_34020), UniProt A6TE42, EC 3.5.1.5
  urea + 2 H2O + H(+) = hydrogencarbonate + 2 NH4(+) [RHEA:20557]
  Cofactors: Ni cation
  Location: Cytoplasm
  Evidence for the pathway: by sequence model
